Post-translational modification of elongation factor 2

Organism: Plasmodium falciparum 3D7
Source: Malaria Parasite Metabolic Pathways (MPMP)

Roles in the map and the genes that fill them:
- diphthamide biosynthesis protein 3, putative (EC 6.3.1.14): PF3D7_1217800
- diphthine methyl ester synthase, putative (EC 2.1.1.314): PF3D7_1009000
- diphthine methyltransferase (EC 3.1.1.97): PF3D7_0608000 (diphthine methyltransferase, putative)
- Diphthine-ammonia ligase (EC 6.3.1.14): PF3D7_1222500 (diphthine--ammonia ligase, putative); PF3D7_1429500 (diphthamide biosynthesis protein 2, putative)
- Diphthine-ammonia ligase (EC 6.3.2.22): PF3D7_1413800 (diphthamide biosynthesis protein 1, putative)
- EF-2-L-histidine: PF3D7_1451100 (elongation factor 2)

Category: Biochemistry > Post-translational - Other protein modifications
